Organism: Homo sapiens
Assembly: Heterotrimer

Components:
- SCN2B (Sodium channel regulatory subunit beta-2, UniProt O60939), 1 copy
- SCN7A (Sodium channel protein type 7 subunit alpha, UniProt Q01118), 1 copy
- SCN3B (Sodium channel regulatory subunit beta-3, UniProt Q9NY72), 1 copy

Reactome: R-HSA-443632
PDB structures: 7TJ8, 7TJ9
EMDB maps: EMD-25919, EMD-25920
Evidence: biological system reconstruction evidence based on paralogy evidence used in manual assertion (ECO:0005546)
References: PMID 35301303, PMID 22992729, PMID 22473783

Complex: Nax cation channel complex, SCN2B-SCN3B variant
Complex Portal accession: CPX-8691
Also called: SCN6a:SCN2B:SCN3B

Ion channel that may be non-selective for monovalent cations, inhibited by extracellular calcium, and sensitive to classical NaV channel blockers, such as tetrodotoxin. May play a role as a Ca2+-modulated Na+ leak channel.

Properties: The heterotrimeric channel consists of a single pore-forming alpha subunit, a non-covalently linked beta1 or beta3 subunit, and a covalently disulfide-linked beta2 or beta4 subunit. The alpha-subunit has 24 transmembrane segments organized into four domains, each of which contains 6 segments (S1−S6).

Gene Ontology: cation channel complex (GO:0034703); monoatomic cation channel activity (GO:0005261); regulation of membrane potential (GO:0042391)